Category: N-CoR nuclear receptor corepressors
Organism: Homo sapiens
Source: UniProt family, family

Members (3):
NCOR1, NCOR1P1, NCOR2